Ortholog: AraC family transcriptional regulator, mar-sox-rob regulon activator
KEGG ortholog K05804
Symbol: rob

Genes in model organisms:
Escherichia coli K-12 MG1655: rob
